Pathway figure: Suggested networks of DEG-encoded proteins and their involvement in KEGG pathways
Paper: BCG Vaccination Potentially Modulates the Transcriptome of Infant CD4 T Cells in Addition to Age-Dependent Immune Ontogeny-Associated Changes. Vidya Vijayan Karuvan Kandiyil, et al. Vaccines (Basel). 2025 Jul;13(7). PMC12298075, F6
Possible Homo sapiens genes, matched automatically to the figure's text: CPT2, AASDHPPT, ACSL6, ACACB, PAICS

Caption: Suggested networks of DEG-encoded proteins and their involvement in KEGG pathways. DEGs upregulated after BCG vaccination were analyst in NetworkAnalyst for the interaction of the DEG-encoded proteins and tested for KEGG pathway modulation. Panel (A): Protein-protein interaction network with genes involved in chemokine signaling indicated in blue. Panel (B): Blue nodes indicated proteins that are part of the MAPK or PI3K-Akt signaling pathways. Panel (C): Examples of DEG-encoded proteins that are involved in cell metabolism (blue), such as The citrate cycle, glucagon synthesis, or phospholipase D signaling. Panel (D): A small subset of proteins was implicated in fatty acid metabolism
